Causal activity model. Organism: Saccharomyces cerevisiae S288C.

1. allantoinase activity, enabled by DAL1 [GO_REF:0000123]
   water + (S)-(+)-allantoin => hydron + allantoate [GO_REF:0000123]
   occurs in: cytosol [GO_REF:0000123]
   part of: allantoin catabolic process [GO_REF:0000123]
   provides input for step 2 (DAL2 allantoicase activity) [GO_REF:0000123]
2. allantoicase activity, enabled by DAL2 [GO_REF:0000123]
   water + allantoate => urea + (-)-ureidoglycolate [GO_REF:0000123]
   occurs in: cytosol [GO_REF:0000123]
   part of: allantoin catabolic process [GO_REF:0000123]
   provides input for step 3 (DAL3 ureidoglycolate lyase activity) [GO_REF:0000123]
3. ureidoglycolate lyase activity, enabled by DAL3 [GO_REF:0000123]
   (-)-ureidoglycolate => urea + glyoxylate [GO_REF:0000123]
   occurs in: cytosol [GO_REF:0000123]
   part of: allantoin catabolic process [GO_REF:0000123]

Gene products: DAL1, DAL2, DAL3

Model: allantoin degradation to glyoxylate I